Pathway: L-leucine biosynthesis
Organism: Desulfitobacterium hafniense (strain Y51)

Class: Amino-acid biosynthesis

Sub-pathway: L-leucine from 3-methyl-2-oxobutanoate
Step 1 of 4: 2-isopropylmalate synthase, gene leuA (DSY4310), UniProt Q24PE3, EC 2.3.3.13
  3-methyl-2-oxobutanoate + acetyl-CoA + H2O = (2S)-2-isopropylmalate + CoA + H(+) [RHEA:21524]
  Cofactors: Mg(2+)
  Location: Cytoplasm
  Function: Catalyzes the condensation of the acetyl group of acetyl-CoA with 3-methyl-2-oxobutanoate (2-ketoisovalerate) to form 3-carboxy-3-hydroxy-4-methylpentanoate (2-isopropylmalate).
  Evidence for the pathway: by sequence model
Step 2 of 4: 3-isopropylmalate dehydratase large subunit, gene leuC (DSY1369), UniProt Q24XT4, EC 4.2.1.33
  (2R,3S)-3-isopropylmalate = (2S)-2-isopropylmalate [RHEA:32287]
  Cofactors: [4Fe-4S] cluster
  Function: Catalyzes the isomerization between 2-isopropylmalate and 3-isopropylmalate, via the formation of 2-isopropylmaleate.
  Evidence for the pathway: by sequence model
Step 3 of 4: 3-isopropylmalate dehydrogenase, gene leuB (DSY1371), UniProt Q24XT2, EC 1.1.1.85
  (2R,3S)-3-isopropylmalate + NAD(+) = 4-methyl-2-oxopentanoate + CO2 + NADH [RHEA:32271]
  Cofactors: Mg(2+), Mn(2+)
  Location: Cytoplasm
  Function: Catalyzes the oxidation of 3-carboxy-2-hydroxy-4-methylpentanoate (3-isopropylmalate) to 3-carboxy-4-methyl-2-oxopentanoate. The product decarboxylates to 4-methyl-2 oxopentanoate.
  Evidence for the pathway: by sequence model
